Betaine biosynthesis via choline pathway in Agrobacterium fabrum (strain C58 / ATCC 33970) (Agrobacterium tumefaciens (strain C58))

Class: Amine and polyamine biosynthesis

Regulator: HTH-type transcriptional regulator BetI, gene betI (Atu0828), UniProt Q8UH57
  Function: Repressor involved in the biosynthesis of the osmoprotectant glycine betaine. It represses transcription of the choline transporter BetT and the genes of BetAB involved in the synthesis of glycine betaine (By similarity).

Sub-pathway: betaine aldehyde from choline (cytochrome c reductase route)
Step 1 of 1: Oxygen-dependent choline dehydrogenase, gene betA (Atu0830), UniProt Q8UH55, EC 1.1.99.1, 1.2.1.8
  choline + A = betaine aldehyde + AH2 [RHEA:17433]
  betaine aldehyde + NAD(+) + H2O = glycine betaine + NADH + 2 H(+) [RHEA:15305]
  Cofactors: FAD
  Function: Involved in the biosynthesis of the osmoprotectant glycine betaine. Catalyzes the oxidation of choline to betaine aldehyde and betaine aldehyde to glycine betaine at the same rate.
  Evidence for the pathway: by sequence model

Sub-pathway: betaine from betaine aldehyde
Step 1 of 1: Betaine aldehyde dehydrogenase, gene betB (Atu0829), UniProt Q8UH56, EC 1.2.1.8
  betaine aldehyde + NAD(+) + H2O => glycine betaine + NADH + 2 H(+) [RHEA:15305]
  Cofactors: K(+)
  Evidence for the pathway: by sequence model
